Automatic matches of the figure's words to Homo sapiens gene names (unchecked): CDH1, CTNNB1, GSK3B, APC, SMAD2, SMAD3, SMAD4, EGFR, PAK1, PEMT, ZEB1, ZEB2, HGF, HIF1A, CDH2

Caption: Regulation of major EMT transcription factors by signalling pathways. Epithelial-mesenchymal transition (EMT) is driven by SNAIL, zinc-finger E-box-binding (ZEB), and basic helix-loop-helix (bHLH) transcription factors that act as downstream effectors from several other signalling molecules. 1, Wnt signalling: WNT inhibits glycogen synthase kinase-3β (GSK3β) to stabilize β-catenin, which translocates to the nucleus to recruit the transcription factors; lymphoid enhancer-binding factor 1 (LEF) and T-cell factor (TCF) and promotes expression of SNAIL1 and SNAIL2. 2, Notch signalling: binding of a ligand (such as delta-like or jagged) with Notch receptors initiates the Notch signalling through the proteolytic cleavage by γ-secretase complex to release NICD. NICD then undergoes nuclear translocation to regulate the expression of target genes, including SNAIL, ZEB, and bHLH families. 3, Transforming growth factor-β (TGFβ) promotes EMT by acting at various strata; SMAD-mediated and non-SMAD signalling (i) SMAD-mediated signalling: Activation of the TβRI and TβRII turns on SMAD2 and SMAD3, which then integrate with SMAD4 to form a trimeric SMAD complex. This complex translocates into the nucleus to stimulate the expression of EMT transcription factors (ii) non-SMAD-mediated signalling: TGFβ also activates ERK through the RAS-MAKP pathway. Activated ERK can then stimulate the expression of SNAIL1 and SNAIL2 (unspecified in the image). 4–6, Growth factors (EGF, FGF, and HGF): various growth factors such as EGF, FGF, and PDGF activate receptor tyrosine kinases (RTKs), triggering dimerization and autophosphorylation of the intracellular domain of these receptors, which allows them to activate other downstream signalling molecules, including PI3K, PAK1, and STAT 3 and increase expression of SNAIL1 and SNAIL2. 7, Oestrogen; oestrogen is one of the few molecular candidates that negatively regulate EMT. It does this through direct inhibition of Slug transcription by forming a co-repressor complex consisting of ligand-activated ERα, HDAC1, and nuclear receptor co-repressor (NCoR) that binds to the oestrogen-response elements at the slug promoter sequence and inhibit its expression. 8, Hypoxia: in normoxic conditions, prolyl hydroxylases are activated which causes hydroxylation of HIF-1α and thereby hindering their activities, whereas, hypoxia stabilizes the enzymes, enabling their nuclear translocation and heterodimerization and binding to oversee stimulation of Twist and stabilization of SNAIL1/2. 9, Tumour necrotic factor-alpha (TNF-α): TNF-α signal activates IKB kinase complex (IKK), which in turn phosphorylates NF-kB inhibitor. Consequently, NF-kB becomes active and undergoes nuclear translocation to promote induction of Twist1 expression.
Paper: Understanding the Complex Milieu of Epithelial-Mesenchymal Transition in Cancer Metastasis: New Insight Into the Roles of Transcription Factors. Sikiru O. Imodoye, et al. Front Oncol. 2021;11:762817. PMC8636732, F2
Pathway figure: Understanding the Complex Milieu of Epithelial-Mesenchymal Transition in Cancer Metastasis: New Insight Into the Roles of Transcription Factors
